Data on one enzyme class from the literature (BRENDA) (part 2 of 2)

Castelle, C.J.; Roger, M.; Bauzan, M.; Brugna, M.; Lignon, S.; Nimtz, M.; Golyshina, O.V.; Giudici-Orticoni, M.T.; Guiral, M. The aerobic respiratory chain of the acidophilic archaeon Ferroplasma acidiphilum A membrane-bound complex oxidizing ferrous iron (2015), Biochim. Biophys. Acta, 1847, 717-728 .
Organisms: Ferroplasma acidiphilum
Cofactors: heme
Metals and ions: Cu2+ (contains copper)
Localisation: membrane
Molecular weight: 850000 Da (gel filtration)

Enzyme: EC 7.1.1.4: caldariellaquinol oxidase (H+-transporting).
Castelle 2015, Names used: aa3-type cytochrome oxidase